Relations of Homo sapiens Neuromedin B in Recon X, through Pathway Commons
The pairs below are inferred automatically from reactions and complexes. Any citations are for those, not for the pair itself.

Neuromedin B is produced from Neuromedin B (1-3) [PMID 12038963].
Neuromedin B is used to produce Neuromedin B (1-3) [PMID 12038963].